# CDC42BPB
Organism: Homo sapiens

Complexes listed under this subunit:
CDC42BPB x2 [PDB; PDB:3qfv, PDB:3tku]